Pathway figure: Advances in Chemokine Signaling Pathways as Therapeutic Targets in Glioblastoma
Paper: Advances in Chemokine Signaling Pathways as Therapeutic Targets in Glioblastoma. Ruth M. Urbantat, et al. Cancers (Basel). 2021 Jun;13(12):2983. PMC8232256, F3
Automatic matches of the figure's words to Mus musculus gene names (unchecked): Cxcl2, Cxcr2, tip

Caption: Therapeutic interventions targeting the CXCR2 signaling pathway. (A) CXCR2 signaling has been shown to be relevant for glioma invasion which was inhibited by treatment with an IL-8 antibody in vitro. (B) Proliferation and tumor growth are reduced by anti-CXCR2 treatment alone and in combination with anti-VEGFR treatment in vivo. (C) Anti-CXCR2 treatment also reduces angiogenesis in vitro and in vivo. (D) CXCR2 signaling leads to vascular mimicry which is also induced by antiangiogenic treatment and can be inhibited by anti-CXCR2 treatment alone and in combination with anti-VEGFR treatment in vivo. AAT = antiangiogenic treatment with VEGF/VEGFR pathway inhibitors. Created with BioRender.com.
